RAB22A
Organism: Homo sapiens
Identifier: Q9UL26
Protein name: Ras-related protein Rab-22A

Regulation collected from pathway and interaction resources:
AR (Androgen receptor) regulates transcription of RAB22A [HTRIdb; PMID 20610535]
hsa-miR-204-5p targets the mRNA of RAB22A [miRTarBase; PMID 21282569, 22523078, 25429829, 36705739]
hsa-miR-211 targets the mRNA of RAB22A [miRTarBase; PMID 22523078, 24039954]
hsa-miR-30b-5p targets the mRNA of RAB22A [miRTarBase; PMID 36789688]
hsa-miR-520c-3p targets the mRNA of RAB22A [miRTarBase; PMID 31897193]
Binding partners, no direction known: APPL2 [HPRD, HuRI, IntAct, SPIKE; PMID 16189514, 25416956, 31515488, 32296183]; EEA1 [HPRD, Lit-BM-17, SPIKE; PMID 11870209, 17145710]; RABAC1 [HPRD, SPIKE; PMID 10329441, 16189514]

Intercellular roles and location: intracellular, plasma membrane